motile cilium assembly enabled by mak Drer
Organism: Danio rerio
Type: Gene Ontology causal activity model
Gene products: mak

Activities:
1. activity of mak [PMID 34518651]
   is causally upstream of or within motile cilium assembly [PMID 34518651]
Other statements:
- mak
- molecular_function
- motile cilium assembly